Pathway figure: Model of TLR ligand activation of Kupffer cell–NK cell cross talk in co-culture
Paper: TLR-dependent cross talk between human Kupffer cells and NK cells. Zhengkun Tu, et al. J Exp Med. 2008 Jan 21;205(1):233-244. PMC2234385, F10
Possible Homo sapiens genes, matched automatically to the figure's text: TLR3, MYD88, TLR2, TLR4, LTA

Caption: Model of TLR ligand activation of Kupffer cell–NK cell cross talk in co-culture. Salient features of this model, consistent with the experimental data, are the dependence of NK activation by Kupffer cells on cell-to-cell contact, IL-18 as the critical activating signal, and IL-10 as the modulating inhibitory signal induced mainly through the MyD88 signaling cascade. The model predicts that bacteria-associated TLR agonists signaling through TLR2 and TLR4 result in down-modulated NK cell activation caused by IL-10, whereas a virus-associated TLR agonist (double-stranded RNA) acting through the MyD88-independent pathway results in stronger activation of NK cells. The model also recognizes the intracellular location of TLR3 in NK cells, as well as Kupffer cells, with the possibility of direct NK cell activation through this channel.
